# TNFSF4
Organism: Homo sapiens
Protein name: Tumor necrosis factor ligand superfamily member 4

Receptors in cell-cell communication lists:
- TNFRSF4 (Tumor necrosis factor receptor superfamily member 4): listed by Baccin 2019 (via LIANA), CellChatDB (via LIANA), CellChatDB v2, CellPhoneDB (via LIANA), CellPhoneDB v5, CellTalkDB, Cellinker (via LIANA), ConnectomeDB2025, EMBRACE (via LIANA), Guide to Pharmacology (via LIANA), HPMR (via LIANA), ICELLNET (via LIANA), ICELLNET v2, Kirouac 2010 (via LIANA), LIANA consensus, LRdb, NicheNet v1, NicheNet v2, OmniPath ligrecextra, Pavlicev 2017, Qiao 2014, Ramilowski 2015, connectomeDB2020, iTALK; OX40 signalling; secreted signaling; KEGG: hsa04060; Signaling by Tumor necrosis factor; ligand-receptor; Checkpoint: TNF; plasma membrane ligand; inferred from the human pair; literature supported; stimulation; checkpoint; PMID 11239407, 12134113, 9488716, 8076595, 16905106
- TRAF2 (TNF receptor-associated factor 2): listed by Baccin 2019 (via LIANA), CellTalkDB, Cellinker (via LIANA), EMBRACE (via LIANA), LIANA consensus, LRdb, NicheNet v1, NicheNet v2, OmniPath ligrecextra, Ramilowski 2015, iTALK; literature supported; predicted; checkpoint; PMID 9418902, 16713569